A KEGG ortholog group

Name of this ortholog: Schitoviridae CLP protease
KEGG ortholog K27827
